Equation: dTDP-L-dihydrostreptose + streptidine 6-phosphate = O-(1->4)-alpha-L-dihydrostreptosyl-streptidine 6-phosphate + dTDP + H(+)
Left side:
- dTDP-L-dihydrostreptose [dTDP-L-dihydrostreptose(2−)]: CHEBI:57631; formula C16H24N2O15P2, charge -2; SMILES Cc1cn([C@H]2C[C@H](O)[C@@H](COP(=O)([O-])OP(=O)([O-])OC3O[C@@H](C)[C@](O)(CO)[C@H]3O)O2)c(=O)[nH]c1=O
- streptidine 6-phosphate [streptidine 6-phosphate zwitterion]: CHEBI:60106; formula C8H19N6O7P, charge 0; SMILES NC(=[NH2+])N[C@@H]1[C@@H](O)[C@H](O)[C@@H](OP(=O)([O-])[O-])[C@H](NC(N)=[NH2+])[C@H]1O
Right side:
- O-(1->4)-alpha-L-dihydrostreptosyl-streptidine 6-phosphate [O-(1→4)-α-L-dihydrostreptosylstreptidine 6-phosphate zwitterion]: CHEBI:58082; formula C14H29N6O11P, charge 0; SMILES C[C@@H]1O[C@@H](O[C@H]2[C@H](O)[C@@H](OP(=O)([O-])[O-])[C@H](NC(N)=[NH2+])[C@@H](O)[C@@H]2NC(N)=[NH2+])[C@H](O)[C@@]1(O)CO
- dTDP [dTDP(3−)]: CHEBI:58369; formula C10H13N2O11P2, charge -3; SMILES Cc1cn([C@H]2C[C@H](O)[C@@H](COP(=O)([O-])OP(=O)([O-])[O-])O2)c(=O)[nH]c1=O
- H(+) [hydron]: CHEBI:15378; formula H, charge 1; SMILES [H+]
Reaction SMILES (left to right): CC1=CN([C@H]2C[C@H](O)[C@@H](COP(=O)([O-])OP(=O)([O-])OC3O[C@@H](C)[C@](O)(CO)[C@H]3O)O2)C(=O)NC1=O.NC(=[NH2+])N[C@@H]1[C@@H](O)[C@H](O)[C@@H](OP(=O)([O-])[O-])[C@H](NC(N)=[NH2+])[C@H]1O>>C[C@@H]1O[C@@H](O[C@H]2[C@H](O)[C@@H](OP(=O)([O-])[O-])[C@H](NC(N)=[NH2+])[C@@H](O)[C@@H]2NC(N)=[NH2+])[C@H](O)[C@@]1(O)CO.CC1=CN([C@H]2C[C@H](O)[C@@H](COP(=O)([O-])OP(=O)([O-])[O-])O2)C(=O)NC1=O.[H+]
Status: approved, chemically balanced.

Enzymes curated in Swiss-Prot (1 proteins, 1 organisms):
- Streptomyces griseus: strH (P09399)

Literature: PMID:6768553

Enzyme classification: EC 2.4.2.27, dTDP-dihydrostreptose--streptidine-6-phosphate dihydrostreptosyltransferase
Gene Ontology function: GO:0047282 dTDP-dihydrostreptose-streptidine-6-phosphate dihydrostreptosyltransferase activity
Cross-references: MetaCyc 2.4.2.27-RXN; KEGG R04222
Rhea entry RHEA:24392.
